MNXR182120: R364-RXN.c.metaexp.NAD_NADH

Reaction: 2 NADH + 2 H(+) + 4-nitrobenzoate = 4-hydroxylaminobenzoate + 2 NAD(+) + H2O
Mass and charge balanced.
Compounds:
- NADH (MNXM10; chebi:57945), C21H27N7O14P2, charge -2, SMILES NC(=O)C1=CN([C@@H]2O[C@H](COP(=O)([O-])OP(=O)([O-])OC[C@H]3O[C@@H](N4C=NC5=C4N=CN=C5N)[C@H](O)[C@@H]3O)[C@@H](O)[C@H]2O)C=CC1
- H(+) (MNXM1; mnx:PROTON), H, charge 1, SMILES [H+]
- 4-nitrobenzoate (MNXM8152; chebi:142863), C7H4NO4, charge -1, SMILES O=C([O-])C1=CC=C([N+](=O)[O-])C=C1
- 4-hydroxylaminobenzoate (MNXM6886; chebi:231457), C7H6NO3, charge -1, SMILES O=C([O-])C1=CC=C(NO)C=C1
- NAD(+) (MNXM8; chebi:57540), C21H26N7O14P2, charge -1, SMILES NC(=O)C1=CC=C[N+]([C@@H]2O[C@H](COP(=O)([O-])OP(=O)([O-])OC[C@H]3O[C@@H](N4C=NC5=C4N=CN=C5N)[C@H](O)[C@@H]3O)[C@@H](O)[C@H]2O)=C1
- H2O (WATER; mnx:WATER), H2O, charge 0, SMILES [H]O[H]
EC numbers: 1.7.1.-

The same reaction in each source database:
- Rhea 80199: 4-nitrobenzoate + 2 NADH + 2 H(+) = 4-hydroxylaminobenzoate + 2 NAD(+) + H2O
- ModelSEED rxn37017 (R364-RXN.c.metaexp.NAD_NADH): 2 NADH + 2 H+ + 4-Nitrobenzoic acid = H2O + 2 NAD + 4-hydroxylaminobenzoate
